Probable aminotransferase TAT2 (At5g53970, UniProt Q9FN30)

Organism: Arabidopsis thaliana
EC: 2.6.1.-

Reactions catalysed:
2-Oxo-3-phenylpropanoic acid (Mixture oxo and keto) + L-Tyrosine => L-Phenylalanine + 4-Hydroxyphenylpyruvic acid